MNXR179198: Dipeptide transport (gly-met) (extracellular to periplasm)

Reaction: gly-L-met [side 1] = gly-L-met [side 2]
Mass and charge balanced. Transport between compartments.
Compounds:
- gly-L-met (MNXM525981; seedM:cpd29693)

The same reaction in each source database:
- ModelSEED rxn30275 (Dipeptide transport (gly-met) (extracellular to periplasm); DIPEPGMtex; Dipeptide transport (gly-met)): gly-L-met [inside] = gly-L-met [outside]
